methylarsonous acid detoxification II

Organisms with evidence: Pseudomonas putida KT2440
Source: MetaCyc

Identifier: PWY-8268
Synonyms: MMAIII detoxification; monomethylarsonous acid detoxification; methylarsonite detoxification
Pathway class: Methylarsonous Acid Detoxification
Expected taxonomic range: Bacteria

Reaction steps:
1. oxygen + methylarsonite + NADPH => H2O + methylarsonate + NADP+ (EC 1.20.1.M1; RXN-21018)
   enzyme: methylarsenite oxide oxygenase [Pseudomonas putida], encoded by arsH1 (Q88LK4); cofactors: FMN; located in cytosol

Genes (1): arsH1
